A KEGG ortholog group

Reactions catalysed
* Phosphatidylethanolamine + G00140 <=> 1,2-Diacyl-sn-glycerol + G00141 (R05923)
* Phosphatidylethanolamine + G00149 <=> 1,2-Diacyl-sn-glycerol + G13044 (R08107)

Pathways
* Glycosylphosphatidylinositol (GPI)-anchor biosynthesis (map00563)
* Metabolic pathways (map01100)

Modules
* GPI-anchor biosynthesis, core oligosaccharide (M00065)

Diseases
* Hyperphosphatasia with mental retardation syndrome (H01488)
* Inherited glycosylphosphatidylinositol deficiencies (H01489)

The ortholog described above: GPI ethanolamine phosphate transferase 3 subunit O
KEGG ortholog K05288
Symbol: PIGO
EC: 2.7.-.-

Genes in model organisms
* Homo sapiens (human): PIGO
* Mus musculus (house mouse): Pigo
* Drosophila melanogaster (fruit fly): PIG-O
* Caenorhabditis elegans (nematode): pigo-1
* Saccharomyces cerevisiae (budding yeast): GPI13
* Arabidopsis thaliana (thale cress): AT5G17250
* Rattus norvegicus (rat): Pigo
* Danio rerio (zebrafish): pigo
* Schizosaccharomyces pombe (fission yeast): gpi13
* Oryza sativa japonica (Japanese rice): 4348186

Cross-references
* COG: COG1524
* GO: 0051377

References
* Hong Y et al. Requirement of PIG-F and PIG-O for transferring phosphoethanolamine to the third mannose in glycosylphosphatidylinositol. J Biol Chem 275:20911-9 (2000) doi:10.1074/jbc.M001913200
